# PdxW regulon

Organism: Bradyrhizobium sp. BTAi1
Source: RegPrecise 3
Regulator type: Transcription factor
Size: 1 genes in 1 operons
Method: comparative genomics reconstruction; positions are relative to the first gene's start codon

Regulated operons:
Operon pdxO
  Site: AAGTGGTT-(16)-AAGTGGAA-(8)-AACCACTT at -86 (score 12.2)
  pdxO (BBta_6495): Pyridoxamine 5'-phosphate oxidase-related, FMN-binding protein

Biological process: Pyridoxine/pyridoxal homeostasis
Effector: Pyridoxal-5-phosphate
Regulator family: GntR/MocR
Regulator locus tag: BBta_6494
Regulog: PdxW - Rhizobiales
